Disordered metabolic pathway networks in sepsis and the interventional effects of biapenem (BIPM) in combination with xuebijing injection (XBJ)
Metabolomic Insights Into the Synergistic Effect of Biapenem in Combination With Xuebijing Injection Against Sepsis. Li-Wei Liu, et al. Front Pharmacol. 2020;11:502. PMC7189733, F6

Disordered metabolic pathway networks in sepsis and the interventional effects of biapenem (BIPM) in combination with xuebijing injection (XBJ). The red dots represent increased metabolites in septic rats, the blue dots represent decreased metabolites in septic rats, and the gray dots represent undetected metabolites. The disturbed metabolic pathways in septic rats are marked in red (up-regulated) and blue (down-regulated). The metabolites regulated by the combination of XBJ and BIPM are marked with up and down arrows.

Candidate Homo sapiens genes, from OCR of the figure and alias matching: PES1, CDIPT, MED25
